Relations of Homo sapiens MAOA in KEGG, through Pathway Commons
Pathway Commons derived these pairs by rule from the database's reactions. Any PMIDs belong to those reactions, and may not test the pair.

MAOA catalyses a step that follows the step catalysed by DDO; GMPR; GMPR2; KYAT3; NIT2; SUOX.
MAOA catalyses a step that precedes the step catalysed by AKR1B1 [PMID 4156831, 8255365, 8920635, 9653080, 9924972, 10389141 and 7 more]; GLDC; GLO1; GPX6 [PMID 3996536, 4156831, 11134050, 11812236]; GRHPR.